EC 1.14.14.89: 4'-methoxyisoflavone 2'-hydroxylase (BRENDA)
Synonyms: daidzein and genistein reductase, dgr, EC 1.14.13.53, isoflavone 2'-hydroxylase, isoflavone 2'-monooxygenase, S-DGR
KEGG pathways: Biosynthesis of secondary metabolites; Isoflavonoid biosynthesis
MetaCyc pathways: (-)-maackiain biosynthesis; (-)-medicarpin biosynthesis

Hinderer, W.; Flentje, U.; Barz, W. Microsomal isoflavone 2'- and 3'-hydroxylases from chickpea (Cicer arietinum L.) cell suspensions induced for pterocarpan phytoalexin formation (1987), FEBS Lett., 214, 101-106.
Organisms: Cicer arietinum
Natural substrates and products: formononetin + [reduced NADPH-hemoprotein reductase] + O2 => 2'-hydroxyformononetin + [oxidized NADPH-hemoprotein reductase] + H2O (involved in the biosynthesis of the pterocarpin phytoalexin medicarpin); formononetin + [reduced NADPH-hemoprotein reductase] + O2 => 2'-hydroxyformononetin + [oxidized NADPH-hemoprotein reductase] + H2O (cytochrome P450-dependent monooxygenase)
Substrates and products: biochanin A + [reduced NADPH-hemoprotein reductase] + O2 -> 2'-hydroxybiochanin A + [oxidized NADPH-hemoprotein reductase] + H2O; biochanin A + [reduced NADPH-hemoprotein reductase] + O2 => 2'-hydroxybiochanin A + [oxidized NADPH-hemoprotein reductase] + H2O; daidzein + [reduced NADPH-hemoprotein reductase] + O2 -> 2'-hydroxydaidzein + [oxidized NADPH-hemoprotein reductase] + H2O (2.0% of the activity with biochanin A); formononetin + [reduced NADPH-hemoprotein reductase] + O2 => 2'-hydroxyformononetin + [oxidized NADPH-hemoprotein reductase] + H2O; formononetin + [reduced NADPH-hemoprotein reductase] + O2 -> 2'-hydroxyformononetin + [oxidized NADPH-hemoprotein reductase] + H2O (78.1% of the activity with biochanin A); genistein + [reduced NADPH-hemoprotein reductase] + O2 -> 2'-hydroxygenistein + [oxidized NADPH-hemoprotein reductase] + H2O (2.2% of the activity with biochanin A); monohydroxylation of 4'-methoxyisoflavones, no substrates are genistein and daidzein
Cofactors: no cofactors are FAD and FMN
Activators (+): cells susceptible to Ascochyta rabiei can be elicitor-induced to 500% activity; NADH (synergistic effect with NADPH); NADH (135% of NADPH activity)
Inhibitors (-): cytochrome c (0.01 mM cytochrome c reduces activity to 14%, 0.1 mM cytochrome c reduces activity to 4%); no inhibition by 5 mM KCN and 1 mM EDTA
Localisation: microsome
Source tissue: cell culture (suspension); cell suspension culture
pH optimum: 7.5 (assay conditions)
Storage: -20°C, 100 mM potassium phosphate, pH 7.5 containing 400 mM sucrose and 3.5 mM 2-mercaptoethanol, 24 h
Names used: isoflavone 2'-hydroxylase (ambiguous); isoflavone 2'-monooxygenase (ambiguous)

Daniel, S.; Tiemann, K.; Wittkampf, U.; Bless, W.; Hinderer, W.; Barz, W. Elicitor-induced metabolic changes in cell cultures of chickpea (Cicer arietinum L.) cultivars resistant and susceptible to Ascochyta rabiei (1990), Planta, 182, 270-278.
Organisms: Cicer arietinum
Protein: strain ILC3279 resistant to Ascochyta rabiei and strain ILC susceptible to Ascochyta rabiei, elicitor-induced
Substrates and products: biochanin A + [reduced NADPH-hemoprotein reductase] + O2 => 2'-hydroxybiochanin A + [oxidized NADPH-hemoprotein reductase] + H2O; formononetin + [reduced NADPH-hemoprotein reductase] + O2 => 2'-hydroxyformononetin + [oxidized NADPH-hemoprotein reductase] + H2O
Localisation: microsome
Source tissue: cell suspension culture
pH optimum: 7.5 (assay conditions)
Temperature optimum: 25 °C (assay conditions)

Clemens, S.; Hinderer, W; Wittkampf, U; Barz, W. Characterization of cytochrome P450-dependent isoflavone hydroxylases from chickpea (1993), Phytochemistry, 32, 653-657.
Organisms: Cicer arietinum
Protein: strain ILC3279 resistant to Ascochyta rabiei and strain ILC susceptible to Ascochyta rabiei, elicitor-induced
Natural substrates and products: formononetin + [reduced NADPH-hemoprotein reductase] + O2 -> 2'-hydroxyformononetin + [oxidized NADPH-hemoprotein reductase] + H2O (involved in the biosynthesis of the pterocarpin phytoalexin medicarpin); formononetin + [reduced NADPH-hemoprotein reductase] + O2 -> 2'-hydroxyformononetin + [oxidized NADPH-hemoprotein reductase] + H2O (cytochrome P450-dependent monooxygenase)
Substrates and products: biochanin A + [reduced NADPH-hemoprotein reductase] + O2 -> 2'-hydroxybiochanin A + [oxidized NADPH-hemoprotein reductase] + H2O; monohydroxylation of 4'-methoxyisoflavones, no substrates are genistein and daidzein
Metals and ions: Mn2+ (cells treated with MnCl2 exhibit 5fold activity after 12 hours)
Inhibitors (-): BAS 110; BAS 111; CO (ratio CO:O2 of 9:1 leads to 88-96% inhibition); juglone (0.001 mM juglone reduces activity to 50%); ketoconazol; tetcyclasis; Triadimefone
KM: 3.3 mM for formononetin; 13 mM for Biochanin A
pH optimum: 7.4
Temperature optimum: 30 °C

Akashi, T.; Aoki, T.; Ayabe, S.I. CYP81E1, a cytochrome P450 cDNA of licorice (Glycyrrhiza echinata L.), encodes isoflavone 2'-hydroxylase (1998), Biochem. Biophys. Res. Commun., 251, 67-70.
Organisms: Glycyrrhiza echinata
Protein: elicitor-induced
Natural substrates and products: formononetin + [reduced NADPH-hemoprotein reductase] + O2 => 2'-hydroxyformononetin + [oxidized NADPH-hemoprotein reductase] + H2O (cytochrome P450-dependent monooxygenase)
Substrates and products: daidzein + [reduced NADPH-hemoprotein reductase] + O2 => 2'-hydroxydaidzein + [oxidized NADPH-hemoprotein reductase] + H2O; formononetin + [reduced NADPH-hemoprotein reductase] + O2 => 2'-hydroxyformononetin + [oxidized NADPH-hemoprotein reductase] + H2O; genistein + [reduced NADPH-hemoprotein reductase] + O2 => 2'-hydroxygenistein + [oxidized NADPH-hemoprotein reductase] + H2O; no substrates are 5,7,4'-trihydroxyflavone, 7,4'-dihydroxyflavone, trans-cinnamic acid and 4-coumaric acid
Localisation: microsome
Source tissue: cell suspension culture
Cloning: expressed in Saccharomyces cerevisae overexpressing CYP81E1

Shimada, N.; Akashi, T.; Aoki, T.; Ayabe, S.i. Induction of isoflavonoid pathway in the model legume Lotus japonicus: molecular characterization of enzymes involved in phytoalexin biosynthesis (2000), Plant Sci., 160, 37-47.
Organisms: Lotus japonicus
Substrates and products: formononetin + [reduced NADPH-hemoprotein reductase] + O2 => 2'-hydroxyformononetin + [oxidized NADPH-hemoprotein reductase] + H2O
Localisation: microsome
Source tissue: cell suspension culture
Cloning: expressed in Saccharomyces cerevisae

Kochs, G.; Grisebach, H. Enzymic synthesis of isoflavones (1986), Eur. J. Biochem., 155, 311-318.
Organisms: Glycine max
Protein: Mervill cv. Harosoy 63, elicitor-induced
Substrates and products: genistein + [reduced NADPH-hemoprotein reductase] + O2 -> 2'-hydroxygenistein + [oxidized NADPH-hemoprotein reductase] + H2O
Activators (+): NADH (synergistic effect with NADPH)
Localisation: microsome
Source tissue: cell suspension culture

Gao, Y.N.; Hao, Q.H.; Zhang, H.L.; Zhou, B.; Yu, X.M.; Wang, X.L. Reduction of soy isoflavones by use of Escherichia coli whole-cell biocatalyst expressing isoflavone reductase under aerobic conditions (2016), Lett. Appl. Microbiol., 63, 111-116 .
Organisms: Slackia sp. AUH-JLC159
Protein: A0A0U1WKA6
Natural substrates and products: daidzein + [reduced NADPH-hemoprotein reductase] + O2 -> 2'-hydroxydaidzein + [oxidized NADPH-hemoprotein reductase] + H2O; genistein + [reduced NADPH-hemoprotein reductase] + O2 -> 2'-hydroxygenistein + [oxidized NADPH-hemoprotein reductase] + H2O
Substrates and products: reduction of soy isoflavones daidzein and genistein under aerobic conditions by use of the recombinant Escherichia coli whole-cell expressing isoflavone reductase
Cofactors: cytochrome P-450; NADPH-hemoprotein reductase (A flavoprotein containing both FMN and FAD. This enzyme catalyses the transfer of electrons from NADPH, an obligatory two-electron donor, to microsomal P-450 monooxygenases, EC 1.14.14._)
Variants: reduction of soy isoflavones by use of Escherichia coli whole-cell biocatalyst expressing isoflavone reductase under aerobic conditions, optimization of the aerobic bioconversion conditions, overview. Addition of chloramphenicol significantly increases the bioconversion capacity of the recombinant Escherichia coli whole-cell, but addition of chloramphenicol does not increase the expression of S-DGR irrespective of whether the concentration of chloramphenicol is high. The maximal concentration of daidzein that the recombinant Escherichia coli whole-cell is able to convert efficiently is 0.8 mmol/l. The average bioconversion rate for daidzein is 85.0% and the yield of 2'-hydroxydaidzein is 0.545 mmol/l
pH optimum: 7.5 (assay at)
Temperature optimum: 30 °C (assay at)
Cloning: gene dgr, recombinant enzyme expression in Escherichia coli strain BL21(DE3), aerobic bioconversion capacity of the recombinant Escherichia coli whole-cell under the optimized conditions, method evaluation and optimization, overview
Names used: daidzein and genistein reductase; dgr; S-DGR